MNXR118978: reaction in the MetaNetX namespace

Reaction: 10-carboxy-13-deoxydaunorubicin + H(+) + methanol = 4-O-methylrhodomycin D + H2O
Mass and charge balanced.
Compounds:
- 10-carboxy-13-deoxydaunorubicin (MNXM146338; chebi:77076), C28H31NO11, charge 0, SMILES CC[C@@]1(O)C[C@H](O[C@H]2C[C@H]([NH3+])[C@H](O)[C@H](C)O2)C2=C(C(O)=C3C(=O)C4=CC=CC(OC)=C4C(=O)C3=C2O)[C@H]1C(=O)[O-]
- H(+) (MNXM1; mnx:PROTON), H, charge 1, SMILES [H+]
- methanol (MNXM729799; chebi:17790), CH4O, charge 0, SMILES [H]OC([H])([H])[H]
- 4-O-methylrhodomycin D (MNXM146510; chebi:77074), C29H34NO11, charge 1, SMILES CC[C@@]1(O)C[C@H](O[C@H]2C[C@H]([NH3+])[C@H](O)[C@H](C)O2)C2=C(C(O)=C3C(=O)C4=CC=CC(OC)=C4C(=O)C3=C2O)[C@H]1C(=O)OC
- H2O (WATER; mnx:WATER), H2O, charge 0, SMILES [H]O[H]
EC numbers: 3.1.1

The same reaction in each source database:
- MetaCyc RXN-14861: 4-O-methylrhodomycinone D + H2O => 10-carboxy-13-deoxydaunorubicin + methanol + H+
- Rhea 40251: 4-O-methylrhodomycin D + H2O = 10-carboxy-13-deoxydaunorubicin + methanol + H(+)
- ModelSEED rxn41360: H2O + 4-O-methylrhodomycin D = H+ + Methanol + 10-carboxy-13-deoxydaunorubicin
